Interference of type I IFN production by PRRSV proteins
Antagonizing Interferon-Mediated Immune Response by Porcine Reproductive and Respiratory Syndrome Virus. Rong Wang, et al. Biomed Res Int. 2014;2014:315470. PMC4101967, F1

Interference of type I IFN production by PRRSV proteins. Activation of RLR pathway and signaling by viral dsRNA is shown. Viral dsRNA is generated during PRRSV replication. “P” besides IRF3 and IRF7 indicates phosphorylation. Red-colored blocks indicate PRRSV proteins known to inhibit the signaling molecules indicated. PRRSV nsp1α inhibits IRF3 association with CBP, enhances CBP degradation, and interferes with IκB degradation. And nsp1β inhibits IRF3 phosphorylation and nuclear translocation. Also nsp2 inhibits IRF3 phosphorylation and nuclear translocation, interferes with IκB polyubiquitination, and prevents its degradation. And nsp11 inhibits IRF3 phosphorylation and nuclear translocation via degrading IPS-1 mRNA.

Text mining of the figure suggests these Homo sapiens genes: IFNA1, SPECC1, IRF3, IRF7, NFKB1, OPN1LW, IL1A, IFNB1, IL1B, MAVS, IKBKE, IKBKG, IFIH1
